3-O-alpha-D-Mannopyranosyl-alpha-D-mannopyranose (cpd21018) in ModelSEED biochemistry

formula C12H22O11, charge 0, mass 342.0; SMILES OC[C@H]1O[C@H](O[C@@H]2[C@H](O)[C@@H](O)O[C@H](CO)[C@H]2O)[C@@H](O)[C@@H](O)[C@@H]1O; InChIKey QIGJYVCQYDKYDW-LBGGPIGOSA-N

Synonyms: 3-O-(alpha-D-mannopyranosyl)-alpha-D-mannopyranoside; 3-O-alpha-D-mannopyranosyl-D-mannopyranose; 3-alpha-D-mannopyranosyl-alpha-D-mannopyranose; WURCS=2.0/1,2,1/[a1122h-1a_1-5]/1-1/a3-b1; alpha-1,3-D-mannobiose; alpha-D-Man-(1->3)-alpha-D-Man; alpha-D-Manp-(1->3)-D-Manp; alpha-D-mannopyranosyl-(1,3)-D-mannopyranose

KEGG C19773; MetaCyc CPD-12789; ChEBI 61663

Formed in:
- H2O [inside] + ATP [inside] + 3-O-alpha-D-Mannopyranosyl-alpha-D-mannopyranose [outside] => ADP [inside] + Phosphate [inside] + H+ [inside] + 3-O-alpha-D-Mannopyranosyl-alpha-D-mannopyranose [inside] (rxn18502, EC 3.6.3.18)
- H2O + Branched-alpha-1-6-mannans <=> 3-O-alpha-D-Mannopyranosyl-alpha-D-mannopyranose + Branched-truncated-alpha-1-6-mannans (rxn43258, EC 3.2.1.198)
Consumed in:
- UDP-xylose + 3-O-alpha-D-Mannopyranosyl-alpha-D-mannopyranose <=> H+ + UMP + 3-O-(6-O-alpha-D-Xylosylphospho-alpha-D-mannopyranosyl)-alpha-D-mannopyranose (rxn16486, EC 2.7.8.32)